complement component 9
KEGG ortholog K04000
Symbol: C9

Pathways
- Complement and coagulation cascades (map04610)
- Regulation of actin cytoskeleton (map04810)
- Prion disease (map05020)
- Amoebiasis (map05146)
- Coronavirus disease - COVID-19 (map05171)
- Systemic lupus erythematosus (map05322)

Diseases
- Late complement pathway defects (H00103)
- Age-related macular degeneration (H00821)

Genes in model organisms
- Homo sapiens (human): C9
- Mus musculus (house mouse): C9
- Rattus norvegicus (rat): C9
- Danio rerio (zebrafish): c9

References
- Saar Ray M et al. Mortalin/GRP75 binds to complement C9 and plays a role in resistance to complement-dependent cytotoxicity. J Biol Chem 289:15014-22 (2014) doi:10.1074/jbc.M114.552406
- Stanley KK et al. The sequence and topology of human complement component C9. EMBO J 4:375-82 (1985) PMID:4018030
